5-(3,4,5-trimethoxybenzoyl)-4-methyl-2-(p-tolyl)imidazole
Homo sapiens, Comparative Toxicogenomics Database, MeSH C000622812

5-(3,4,5-trimethoxybenzoyl)-4-methyl-2-(p-tolyl)imidazole results in increased cleavage of protein:
- CASP3, CASP9, PARP1 (PMID 31682804)

5-(3,4,5-trimethoxybenzoyl)-4-methyl-2-(p-tolyl)imidazole results in increased expression of protein:
- CCNB1, H2AX (PMID 31682804)

5-(3,4,5-trimethoxybenzoyl)-4-methyl-2-(p-tolyl)imidazole results in decreased expression of protein:
- ABCB1 (PMID 31682804)

Interactions in context:
- Acetylcysteine inhibits the reaction [5-(3,4,5-trimethoxybenzoyl)-4-methyl-2-(p-tolyl)imidazole results in increased expression of H2AX protein] (PMID 31682804)

Effects on cell and tissue processes:
- 5-(3,4,5-trimethoxybenzoyl)-4-methyl-2-(p-tolyl)imidazole results in increased apoptotic process, in HCT116 Cells (PMID 31682804)
- 5-(3,4,5-trimethoxybenzoyl)-4-methyl-2-(p-tolyl)imidazole results in increased apoptotic process, in Caco-2 Cells (PMID 31682804)
- 5-(3,4,5-trimethoxybenzoyl)-4-methyl-2-(p-tolyl)imidazole results in increased apoptotic process, in Colon, Cell Line, Tumor (PMID 31682804)
- 5-(3,4,5-trimethoxybenzoyl)-4-methyl-2-(p-tolyl)imidazole results in decreased cell division, in HCT116 Cells (PMID 31682804)
- 5-(3,4,5-trimethoxybenzoyl)-4-methyl-2-(p-tolyl)imidazole results in decreased cell division, in Caco-2 Cells (PMID 31682804)
- 5-(3,4,5-trimethoxybenzoyl)-4-methyl-2-(p-tolyl)imidazole results in decreased cell division, in Colon, Cell Line, Tumor (PMID 31682804)
- 5-(3,4,5-trimethoxybenzoyl)-4-methyl-2-(p-tolyl)imidazole promotes the reaction [Doxorubicin results in decreased cellular metabolic process], in Caco-2 Cells (PMID 31682804)
- 5-(3,4,5-trimethoxybenzoyl)-4-methyl-2-(p-tolyl)imidazole promotes the reaction [Paclitaxel results in decreased cellular metabolic process], in Caco-2 Cells (PMID 31682804)
- 5-(3,4,5-trimethoxybenzoyl)-4-methyl-2-(p-tolyl)imidazole results in decreased cellular metabolic process, in HCT116 Cells (PMID 31682804)
- 5-(3,4,5-trimethoxybenzoyl)-4-methyl-2-(p-tolyl)imidazole results in decreased cellular metabolic process, in Caco-2 Cells (PMID 31682804)
- 5-(3,4,5-trimethoxybenzoyl)-4-methyl-2-(p-tolyl)imidazole results in decreased cellular metabolic process, in Colon, Cell Line, Tumor (PMID 31682804)
- [5-(3,4,5-trimethoxybenzoyl)-4-methyl-2-(p-tolyl)imidazole results in increased susceptibility to Doxorubicin] which results in decreased cellular metabolic process, in Caco-2 Cells (PMID 31682804)
- [5-(3,4,5-trimethoxybenzoyl)-4-methyl-2-(p-tolyl)imidazole results in increased susceptibility to Paclitaxel] which results in decreased cellular metabolic process, in Caco-2 Cells (PMID 31682804)
- Acetylcysteine inhibits the reaction [5-(3,4,5-trimethoxybenzoyl)-4-methyl-2-(p-tolyl)imidazole results in decreased cellular metabolic process], in HCT116 Cells (PMID 31682804)
- Acetylcysteine inhibits the reaction [5-(3,4,5-trimethoxybenzoyl)-4-methyl-2-(p-tolyl)imidazole results in decreased cellular metabolic process], in Caco-2 Cells (PMID 31682804)
- Acetylcysteine inhibits the reaction [5-(3,4,5-trimethoxybenzoyl)-4-methyl-2-(p-tolyl)imidazole results in decreased cellular metabolic process], in Colon, Cell Line, Tumor (PMID 31682804)
- 5-(3,4,5-trimethoxybenzoyl)-4-methyl-2-(p-tolyl)imidazole results in increased cellular response to DNA damage stimulus, in HCT116 Cells (PMID 31682804)
- 5-(3,4,5-trimethoxybenzoyl)-4-methyl-2-(p-tolyl)imidazole results in increased cellular response to DNA damage stimulus, in Caco-2 Cells (PMID 31682804)
- 5-(3,4,5-trimethoxybenzoyl)-4-methyl-2-(p-tolyl)imidazole results in increased cellular response to DNA damage stimulus, in Colon, Cell Line, Tumor (PMID 31682804)
- 5-(3,4,5-trimethoxybenzoyl)-4-methyl-2-(p-tolyl)imidazole results in decreased microtubule polymerization, in HCT116 Cells (PMID 31682804)
- 5-(3,4,5-trimethoxybenzoyl)-4-methyl-2-(p-tolyl)imidazole results in decreased microtubule polymerization, in Caco-2 Cells (PMID 31682804)
- 5-(3,4,5-trimethoxybenzoyl)-4-methyl-2-(p-tolyl)imidazole results in decreased microtubule polymerization, in Colon, Cell Line, Tumor (PMID 31682804)
- 5-(3,4,5-trimethoxybenzoyl)-4-methyl-2-(p-tolyl)imidazole results in increased negative regulation of mitotic cell cycle, in HCT116 Cells (PMID 31682804)
- 5-(3,4,5-trimethoxybenzoyl)-4-methyl-2-(p-tolyl)imidazole results in increased negative regulation of mitotic cell cycle, in Caco-2 Cells (PMID 31682804)
- 5-(3,4,5-trimethoxybenzoyl)-4-methyl-2-(p-tolyl)imidazole results in increased negative regulation of mitotic cell cycle, in Colon, Cell Line, Tumor (PMID 31682804)
- 5-(3,4,5-trimethoxybenzoyl)-4-methyl-2-(p-tolyl)imidazole results in increased reactive oxygen species biosynthetic process, in HCT116 Cells (PMID 31682804)
- 5-(3,4,5-trimethoxybenzoyl)-4-methyl-2-(p-tolyl)imidazole results in increased reactive oxygen species biosynthetic process, in Caco-2 Cells (PMID 31682804)
- 5-(3,4,5-trimethoxybenzoyl)-4-methyl-2-(p-tolyl)imidazole results in increased reactive oxygen species biosynthetic process, in Colon, Cell Line, Tumor (PMID 31682804)
- Acetylcysteine inhibits the reaction [5-(3,4,5-trimethoxybenzoyl)-4-methyl-2-(p-tolyl)imidazole results in increased reactive oxygen species biosynthetic process], in HCT116 Cells (PMID 31682804)
- Acetylcysteine inhibits the reaction [5-(3,4,5-trimethoxybenzoyl)-4-methyl-2-(p-tolyl)imidazole results in increased reactive oxygen species biosynthetic process], in Caco-2 Cells (PMID 31682804)
- Acetylcysteine inhibits the reaction [5-(3,4,5-trimethoxybenzoyl)-4-methyl-2-(p-tolyl)imidazole results in increased reactive oxygen species biosynthetic process], in Colon, Cell Line, Tumor (PMID 31682804)
